Causal activity model. Organism: Danio rerio.

1. activity of mycbp2 [mutant phenotype: PMID 31149640]
   is causally upstream of or within step 2 (axon extension involved in regeneration) [mutant phenotype: PMID 31149640]
2. axon extension involved in regeneration
   occurs in: Mauthner neuron [PMID 31149640]
Other statements:
- Mauthner neuron
- axon extension involved in regeneration
- molecular_function
- mycbp2

Gene products: mycbp2

Model: ZDB-PUB-190604-1